Causal activity model. Organism: Danio rerio.

1. activity of clec11a [mutant phenotype: PMID 33053358]
   is causally upstream of or within positive regulation of bone mineralization [mutant phenotype: PMID 33053358]
2. activity of fap [mutant phenotype: PMID 33053358]
   is causally upstream of or within negative regulation of bone mineralization [mutant phenotype: PMID 33053358]
3. activity of clec11a [genetic interaction: PMID 33053358]
   is causally upstream of or within bone mineralization [genetic interaction: PMID 33053358]
4. activity of fap [genetic interaction: PMID 33053358]
   is causally upstream of or within bone mineralization [genetic interaction: PMID 33053358]
Other statements:
- clec11a
- fap
- molecular_function
- negative regulation of bone mineralization
- positive regulation of bone mineralization

Gene products: clec11a, fap

Model: Bone mineralization enabled by clec11a and fap Drer